GLRX3
Organism: Homo sapiens

Complexes listed under this subunit:
GLRX3 x2 [PDB; PDB:2yan, PDB:3zyw]
BOLA2-GLRX3 complex: GLRX3, BOLA2 x2 [CORUM, ComplexPortal; PMID 22309771, 14755292, 27519415, 32910989]